FSTL3 (Homo sapiens): relations recorded in Comparative Toxicogenomics Database
Gene-to-gene relations here were derived automatically, often by joining two papers through a shared chemical. They need not mean that one gene acts on the other.

FSTL3 has its expression controlled by TGFB1 [PMID 30165855].
FSTL3 has its state changed by AQP7 [PMID 11972053, 32406909]; AQP9 [PMID 11972053, 19341753, 32406909]; AS3MT [PMID 28537708, 32406909]; CTSL [PMID 23968587, 32406909]; GSTO1 [PMID 16930657, 32406909]; PNP [PMID 12928150, 19248796, 32406909]; SLCO1B1 [PMID 16479312, 32406909].
FSTL3 is affected by 17beta-estradiol [PMID 23019147, 30165855]; 2,3,7,8-tetrachlorodibenzodioxine [PMID 20106945, 21632981, 22298810, 24680724, 33387578]; N(alpha)-methyl-L-tryptophan [PMID 22595364, 31054353]; S-(1,2-dichlorovinyl)-L-cysteine [PMID 35811015]; acrylamide [PMID 32763439]; arsenite(3-) [PMID 32406909]; atrazine [PMID 18461179]; benzo[a]pyrene [PMID 27901495, 32234424]; bisphenol A [PMID 29275510, 30245210, 34947998]; butan-1-ol [PMID 29432896]; butanal [PMID 26079696]; cadmium atom [PMID 24376830]; chloropicrin [PMID 26352163]; cisplatin [PMID 27392435, 33545341]; cobalt dichloride [PMID 19320972]; copper(II) sulfate [PMID 16283523, 19549813]; cyclosporin A [PMID 20106945, 25562108, 27989131]; diethyl maleate [PMID 33545341]; lipopolysaccharide [PMID 35811015]; mifepristone [PMID 17584828, 25972201]; nickel sulfate [PMID 22714537]; niclosamide [PMID 36318118]; paracetamol [PMID 29067470, 33387578]; potassium chromate [PMID 22714537]; propanal [PMID 26079696].
FSTL3 is affected by quercetin [PMID 21632981]; silicon dioxide [PMID 23806026]; sodium arsenite [PMID 22714537]; temozolomide [PMID 31758290]; valproic acid [PMID 25716160, 29154799]; zoledronic acid [PMID 24714768].
FSTL3 is in a complex with G3BP1.